Relations of Homo sapiens APOBEC2 in Comparative Toxicogenomics Database, through Pathway Commons
Pathway Commons computed the links between genes from records about chemicals. Many just mean that two genes share a chemical or a treatment in the cited papers.

APOBEC2 is affected by CGP 52608 [PMID 28238834]; aflatoxin B1 [PMID 27153756]; benzo[a]pyrene [PMID 27901495]; beta-naphthoflavone [PMID 32858204]; bisphenol A [PMID 27178563, 33670352, 37567409]; doxorubicin [PMID 29803840]; hydrogen peroxide [PMID 20044591]; sunitinib [PMID 31533062]; triclosan [PMID 30510588].
APOBEC2 is in a complex with RORA.